superpathway of pyrimidine deoxyribonucleotides de novo biosynthesis

Organisms with evidence: Escherichia coli, Homo sapiens, Pisum sativum, Saccharomyces cerevisiae, Arabidopsis thaliana
Source: PlantCyc 17.0

Identifier: PWY-7211
Pathway class: Pyrimidine Deoxyribonucleotide De Novo Biosynthesis
Sub-pathways: superpathway of pyrimidine ribonucleotides de novo biosynthesis; pyrimidine deoxyribonucleotides de novo biosynthesis I
Linked pathways: L-glutamine -> L-glutamine biosynthesis I; L-aspartate -> L-aspartate biosynthesis
Expected taxonomic range: Eukaryota; Bacteria; Archaea
References: PMID 16669783

Summary:
General Background Pyrimidine and purine nucleoside triphosphates are the activated precursors of DNA and RNA. The pyrimidine deoxyribonucleoside triphosphate dCTP and dTTP are incorporated into DNA while the ribonucleoside triphosphates CTP and UTP are incorporated into RNA. In addition, their diphosphates form activated derivatives of other molecules, such as UDP-α-D-glucose, CMP-3-deoxy-β-D-manno-octulosonate and dTDP-α-D-fucopyranose, for use in biosynthesis of polysaccharides, glycoproteins and phospholipids [PMID 9576794, 12369616, 16024685, 16669783]. In addition to de novo biosynthesis, salvage pathways reutilize exogenous free bases and nucleosides and some of the resulting pyrimidine nucleotides can enter the de novo biosynthesis pathways (see pyrimidine ribonucleosides salvage I, pyrimidine nucleobases salvage I and pyrimidine deoxyribonucleosides salvage). The de novo biosynthetic pathways consume relatively large amounts of high energy phosphate and reducing power, and thus organisms prefer to use salvage pathways when possible. However, the de novo biosynthetic pathways are necessary when exogenous precursors are limiting. In order to conserve resources, the de novo pathways are regulated both by allosteric enzymes and at the gene expression level. These essential, evolutionarily conserved biosynthetic and salvage pathways are found in both prokaryotes and eukaryotes. The pyrimidine nucleotide de novo biosynthetic pathway derives in part from the central metabolic precursors oxaloacetate and D-ribose 5-phosphate. L-aspartate, a precursor of pyrimidine ribonucleotides, is derived from oxaloacetate, which is generated in the TCA cycle. About This Pathway This superpathway illustrates the universal do novo biosynthetic route for producing pyrimidine ribonucleotides (CDP and UDP), and the most common route in which these ribonucleotides are converted to the deoxyribonucleotides, including the DNA-specific thymine deoxyribonucleoside triphosphate dTTP. This pathway is universal, and is found in archaea, bacteria, fungi, plants and animals. Deoxyribonucleotides are synthesized by reduction of ribonucleotides at the C2' position, which in this pathway is catalyzed by the rate-limiting enzyme EC 1.17.4.1, ribonucleoside-diphosphate reductase. Since this enzyme, which plays a central role in DNA replication and repair, can only perform the reduction of nucleoside-diphosphates, the conversion of the product of de novo biosynthesis, UMP, to a deoxyuridine form requires phosphorylation to UDP followed by reduction to dUDP. Likewise, reduction of the first cytidine-nucleotide that is formed de novo, CTP, to a deoxycytidine form requires dephosphorylation to CDP followed by reduction to dCDP. Formation of the DNA-specific end product dTTP requires reductive methylation of dUMP to dTMP by 5,10-methylenetetrahydropteroyl mono-L-glutamate catalyzed by thymidylate synthase (EC 2.1.1.45). The enzyme only accepts the mono-phosphorylated form dUMP. Thus, the first deoxyuridine nucleotide that is formed, dUDP, needs to be converted to the monophosphate form. This is done in two steps - phosphorylation to dUTP, followed by the removal of a diphosphate group, resulting in dUMP. Once dTMP is formed, two phosphorylations follow to form dTTP. The first step is catalyzed by the highly specific thymidylate kinase, while the second step is catalyzed by the broad substrate range enzyme nucleoside diphosphate kinase. In organisms that contain the enzyme dCTP deaminase (EC 3.5.4.13"), a second route forms dUMP from dCDP. dCDP is phosphorylated to dCTP, followed by deamination to dUTP and hydrolysis to dUMP (see pyrimidine deoxyribonucleotides de novo biosynthesis II).

Reactions in order:
[UMP biosynthesis I]
1. 2 ATP + L-glutamine + hydrogen carbonate + H2O => L-glutamate + carbamoyl phosphate + 2 ADP + phosphate + 2 H+ (EC 6.3.5.5; CARBPSYN-RXN)
   no enzyme is linked to this step in the database
2. L-aspartate + carbamoyl phosphate => H+ + N-carbamoyl-L-aspartate + phosphate (EC 2.1.3.2; ASPCARBTRANS-RXN)
   enzyme: aspartate carbamoyltransferase [Arabidopsis thaliana], encoded by AT3G20330; evidence: PMID 8041358. Note: The cDNA encoding aspartate carbamoyltransferase in Arabidopsis thaliana has been isolated and partly functionally characterized. Its molecular function of N-carbamoyl-L-aspartate from aspartate and carbamoyl-phosphate has been demonstrated by functionally complementing a auxotrophic yeast mutant deficient in the aspartate carbamoyltransferase activity.
3. H+ + N-carbamoyl-L-aspartate <=> (S)-dihydroorotate + H2O (EC 3.5.2.3; DIHYDROOROT-RXN)
   enzyme: dihydroorotase [Arabidopsis thaliana], encoded by AT4G22930; evidence: PMID 12369616. Note: Dihydroorotase is an enzyme involved in pyrimidine biosynthesis. The activity of this enzyme from Arabidopsis has been demonstrated through functional complementation of an E.coli pyrC mutant, and through direct measurement of dihydroorotase activity in pyrC mutants expressing this enzyme.
4. an electron-transfer quinone + (S)-dihydroorotate [in] => an electron-transfer quinol + orotate [in] (EC 1.3.5.2; DIHYDROOROTATE-DEHYDROGENASE-RXN)
   no enzyme is linked to this step in the database
5. 5-phospho-α-D-ribose 1-pyrophosphate + orotate <=> orotidine 5'-phosphate + pyrophosphate (EC 2.4.2.10; OROPRIBTRANS-RXN)
   enzyme: UMP synthase (orotate phosphoribosyltransferase) [Arabidopsis thaliana], encoded by AT3G54470; evidence: PMID 8041358. Note: The cDNA encoding the bi-functional UMP synthase expressing orotate phosphoribosyltransferase and orotidine-5'-phosphate decarboxylase activity catalyzing the fifth and sixth step in the de novo pyrimidine ribonucleotide biosynthesis has been isolated and partly functionally characterized in Arabidopsis thaliana. Its molecular function(s) of both forming orotidine-5'-monophosphate (OMP) using PRPP and decarboxylating OMP to UMP in the final step has been demonstrated by functionally complementing auxotrophic yeast mutants deficient in both activities.
6. orotidine 5'-phosphate + H+ => UMP + CO2 (EC 4.1.1.23; OROTPDECARB-RXN)
   enzyme: UMP synthase (orotidine-5'-phosphate decarboxylase activity) [Arabidopsis thaliana], encoded by AT3G54470; evidence: PMID 8041358. Note: The cDNA encoding the bi-functional UMP synthase expressing orotate phosphoribosyltransferase and orotidine-5'-phosphate decarboxylase activity catalyzing the fifth and sixth step in the de novo pyrimidine ribonucleotide biosynthesis has been isolated and partly functionally characterized in Arabidopsis thaliana. Its molecular function(s) of both forming orotidine-5'-monophosphate (OMP) using PRPP and decarboxylating OMP to UMP in the final step has been demonstrated by functionally complementing auxotrophic yeast mutants deficient in both activities.
[UTP and CTP de novo biosynthesis]
7. ATP + UMP => ADP + UDP (EC 2.7.4.22, 2.7.4.14; RXN-12002)
   enzyme: UMP kinase [Arabidopsis thaliana], encoded by AT5G26667; evidence: PMID 9576794, 9784243. Note: The cDNA encoding a UMP/CMP kinase catalyzing the phosphorylation of uridine-5'-monophosphate (UMP) to form uridine-5'-diphosphate (UDP) was isolated from Arabidopsis thaliana. The enzyme expressed a comparable activity towards cytidine-5'-monophosphate (CMP) to form the corresponding diphosphate (CDP) and was therefore named UMP/CMP kinase. The data obtained fit a random Bi-Bi reaction mechanism. The molecular function was confirmed twofold, first by functional complementation of a UMP/CMP kinase deficient yeast mutant and second by characterization of the recombinant protein expressed in and purified from E. coli. Site-directed mutagenesis demonstrated the importance of the characteristic glycine-rich sequence GGPG(S/A)GK for ATP binding and enzyme catalysis.
8. ATP + UDP => ADP + UTP (EC 2.7.4.6; UDPKIN-RXN)
   enzyme: UDP kinase [Arabidopsis thaliana], encoded by AT4G09320; evidence: PMID 15465053. Note: Nucleoside diphosphate kinase (NDPK) is a ubiquitous housekeeping enzyme that catalyzes the transfer of a γ-phosphoryl group from a nucleoside triphosphate (NTP) to a nucleoside diphosphate (NDP) via a transient phosphorylation of a conserved histidine residue. While all of the eukaryotic NDPKs are homohexamers, some of the prokaryotic enzymes are homotetramers. In plants, NDPKs are involved in responses to heat stress, UV-B light signaling, growth, reactive oxygen species signaling, and phytochrome signaling. Arabidopsis thaliana expresses four NDPKs, which have been named NDPK1, NDPK2, NDPK3 and NDPK4. The main difference among the different isoforms involves their regulation. For example. NDPK2 is activated by phytochromes, while NDPK1 is not. The NDPK1, NDPK2 and NDPK3 proteins were purified and crystalized, and the crystal structures were reported.
   enzyme: nucleoside-diphosphate kinase [Arabidopsis thaliana], encoded by AT5G63310; evidence: PMID 15465053, 15561724, 12506203, 15927941. Note: The cDNA encoding nucleoside diphosphate kinase 2 (AtNDK-2) was identified from Arabidopsis thaliana and recombinant expressed in E. coli. The molecular function of catalyzing the exchange transfer of a γ-phosphoryl group from a nucleoside triphosphate to a nucleoside diphosphate was confirmed with purified recombinant protein and the structure and mode of action demonstrated in the crystallized protein. AtNDK-2 has been shown to be involved in the phytochrome mediated growth and developmental processes by interacting with the C-terminal domain of phytochrome A (PhyA). In addition AtNDK-2 takes part in cellular redox regulation by interacting with activated mitogen-activated protein kinases (MAPKs) conferring tolerance to environmental stresses such as reactive oxygen species (ROS) accumulation. Furthermore, AtNDK-2 has been reported to be involved in auxin-regulated processes, particularly through the mediation of polar auxin transport.
9. ATP + UTP + L-glutamine + H2O => 2 H+ + ADP + phosphate + CTP + L-glutamate (EC 6.3.4.2; CTPSYN-RXN)
   no enzyme is linked to this step in the database
[pyrimidine deoxyribonucleotides de novo biosynthesis I]
10. UDP + a reduced thioredoxin => dUDP + an oxidized thioredoxin + H2O (EC 1.17.4.1; UDPREDUCT-RXN)
   enzyme: ribonucleoside-diphosphate reductase [Arabidopsis thaliana], encoded by AT5G40942; evidence: PMID 16399800. Note: The cDNA encoding the small subunit (R2) of ribonucleotide reductase (RNR) has been identified and characterized in Arabiodpsis thaliana. The gene (At5g40942, RNR2B) belongs to a small gene family of three members which encode for the small subunit of RNR. Mutation in the RNR2B gene resulted in reduced deoxynucleoside triphosphate levels (dNTP's) and developmental defects but was not lethal which has been discussed as a consequence of the presence of two more redundant genes (RNR2A, TSO2) encoding for the small subunit or RNR.
   enzyme: UDP reductase [Arabidopsis thaliana], gene not recorded (protein ribonucleoside-pyrophosphate reductase); evidence: PMID 10542051, 17346262, 19492792, 16368684, 15158709, 7821432, 16399800. Note: General Background Ribonucleotide reductases (RNRs) catalyze the conversion of ribonucleotides to 2'-deoxyribonucleotides which are the precursors for DNA synthesis and repair. These enzymes are divided into three classes, I, II and III. Class I has been divided into classes Ia and Ib and recently class Ic was added (in ). All three classes share a conserved active site cysteine residue that is converted to a cysteinyl radical which abstracts a hydrogen atom form the ribose ring of the substrate. Classes I, II and III are distinguished by their metal and cofactor requirements and may vary in subunit composition, residues involved in catalysis, dependence on dioxygen, use of NDP and/or NTP substrates, electron source used as reductant, and number of allosteric sites. Class Ia enzymes are found in eukaryotes, eubacteria, bacteriophages and viruses (see the enzymes from humans, Arabidopsis thaliana and "E. coli). Class Ib enzymes are found in eubacteria (see ribonucleoside-diphosphate reductase 2 from E. coli). A class Ic enzyme has been identified in Chlamydia trachomatis. Class II enzymes have been found mostly in archaea and eubacteria (see the enzyme from Thermotoga maritima), although they were also reported from the eukaryotes Euglena gracilis and Dictyostelium discoideum. Class III (anaerobic, oxygen-sensitive) enzymes have been found in archaea, eubacteria and bacteriophages (see ribonucleoside-triphosphate reductase from E. coli). Reviewed in. About This Enzyme The class Ia ribonucleoside-diphosphate reductase (RDPR) from Arabidopsis thaliana catalyzes the conversion of all four ribonucleoside diphosphates to deoxyribonucleoside diphosphates. The active protein is a heterotetramer with an α2β2 structure. The large subunit is encoded by a single gene (AT2G21790) in the Arabidopsis genome, while the small subunit is encoded by three genes - AT3G23580, TSO2, and RNR2B. The cDNAs encoding both subunits of the Arabidopsis thaliana ribonucleotide reductase were isolated, and the proteins were recombinantly expressed in E. coli. The proteins formed an active holoenzyme and demonstrated ribonucleotide reductase activity [PMID 10542051]. The small subunit provides a dinuclear non-heme iron center and a stable tyrosyl radical while the large subunit provides the substrate-binding site, an activation site, and a specificity site. A mutation in the large subunit (clr8- crinkled leaves 8) causes chloroplast malformation and affects leaf development.
11. ATP + dUDP => ADP + dUTP (EC 2.7.4.6; DUDPKIN-RXN)
   enzyme: dUDP kinase [Arabidopsis thaliana], encoded by AT4G09320; evidence: PMID 15465053. Note: Nucleoside diphosphate kinase (NDPK) is a ubiquitous housekeeping enzyme that catalyzes the transfer of a γ-phosphoryl group from a nucleoside triphosphate (NTP) to a nucleoside diphosphate (NDP) via a transient phosphorylation of a conserved histidine residue. While all of the eukaryotic NDPKs are homohexamers, some of the prokaryotic enzymes are homotetramers. In plants, NDPKs are involved in responses to heat stress, UV-B light signaling, growth, reactive oxygen species signaling, and phytochrome signaling. Arabidopsis thaliana expresses four NDPKs, which have been named NDPK1, NDPK2, NDPK3 and NDPK4. The main difference among the different isoforms involves their regulation. For example. NDPK2 is activated by phytochromes, while NDPK1 is not. The NDPK1, NDPK2 and NDPK3 proteins were purified and crystalized, and the crystal structures were reported.
12. dUTP + H2O => H+ + dUMP + pyrophosphate (EC 3.6.1.23, 3.6.1.9; DUTP-PYROP-RXN)
   enzyme: dUTP diphosphatase [Arabidopsis thaliana], gene not recorded (protein deoxyuridine 5'-triphosphate nucleotidohydrolase); evidence: PMID 17565183. Note: Deoxyuridine 5'-triphosphate nucleotidohydrolase (dUTPase) catalyzes the Mg2+-dependent hydrolysis of dUTP to dUMP and diphosphate. The enzyme provides the dUMP substrate for thymidylate synthase enzymes and is essential to cell survival due to its role in reducing the effective ratio of dUTP to dTTP, thereby reducing the possibility of dUTP incorporation into DNA. The Arabidopsis thaliana DUT gene encoding dUTPase was cloned and expressed in Escherichia coli, and the recombinant protein was purified to homogeneity and crystalized at a resolution of 2.2 A.
13. a 5,10-methylenetetrahydrofolate + dUMP => dTMP + a 7,8-dihydrofolate (EC 2.1.1.45; THYMIDYLATESYN-RXN)
   enzyme: dihydrofolate reductase/thymidylate synthase [Pisum sativum], encoded by G-15526; evidence: PMID 8621617. Note: The bifunctional dihydrofolate reductase (DHFR)/thymidylate synthase (TS) was purified to apparent homogeneity from pea mitochondria, which appears to be the major subcellular location for this enzyme. The TS-catalyzed reaction produces dihydrofolate, which is the immediate substrate for the DHFR. The polypeptide consists of two domains, one harboring the DHFR activity and the other one containing the TS activity. The spatial distinction has been proved using DHFR and TS specific inhibitors which did not affect the complementary enzyme activity. The DHFR expressed almost the same activity for both mono- and pentaglutamylated substrates. In contrast, TS affinity improved significantly with the increasing number of glutamate residues attached to the substrate. The cDNA encoding the enzyme has been isolated and sequenced (see UniProt entry Q8L6F0).
   enzyme: dihydrofolate reductase/thymidylate synthase [Glycine max], encoded by DHFR-TS; evidence: PMID 7742362. Note: A cDNA clone was isolated from tissues of Glycine max. The cDNA was recombinantly expressed in E.coli, and the encoded protein has 530 amino acids. The protein has two domains, one is 30% identical to the human dihydrofolate reductase, the second domain is 60% identical to the eukaryotic thymidylate synthase. The soybean protein exists as a bifunctional enzyme.
14. ATP + dTMP => ADP + dTDP (EC 2.7.4.12, 2.7.4.13, 2.7.4.9; DTMPKI-RXN)
   no enzyme is linked to this step in the database
15. ATP + dTDP => ADP + dTTP (EC 2.7.4.6; DTDPKIN-RXN)
   enzyme: dTDP kinase [Arabidopsis thaliana], encoded by AT4G09320; evidence: PMID 15465053. Note: Nucleoside diphosphate kinase (NDPK) is a ubiquitous housekeeping enzyme that catalyzes the transfer of a γ-phosphoryl group from a nucleoside triphosphate (NTP) to a nucleoside diphosphate (NDP) via a transient phosphorylation of a conserved histidine residue. While all of the eukaryotic NDPKs are homohexamers, some of the prokaryotic enzymes are homotetramers. In plants, NDPKs are involved in responses to heat stress, UV-B light signaling, growth, reactive oxygen species signaling, and phytochrome signaling. Arabidopsis thaliana expresses four NDPKs, which have been named NDPK1, NDPK2, NDPK3 and NDPK4. The main difference among the different isoforms involves their regulation. For example. NDPK2 is activated by phytochromes, while NDPK1 is not. The NDPK1, NDPK2 and NDPK3 proteins were purified and crystalized, and the crystal structures were reported.
16. H2O + CTP => H+ + phosphate + CDP (EC 3.6.1.15; RXN-12195)
   enzyme: NTPase [Pisum sativum], gene not recorded; inhibited by pyrophosphate (noncompetitive), ADP (competitive), sodium fluoride, vanadate. Note: An nucleoside-triphosphatase (NTPase) was partially purified from pea chloroplast inner membrane. In addition to ATP, the enzyme also hydrolyzed CTP and GTP. UTP was not tested as a substrate. The partially purified enzyme had no ADPase or pyrophosphatase activity. ADP was a competitive inhibitor, whereas PPi was a non-competitive inhibitor. The enzyme activity required either Mg2+ or Mn2+.
17. CDP + a reduced thioredoxin => dCDP + an oxidized thioredoxin + H2O (EC 1.17.4.1; CDPREDUCT-RXN)
   enzyme: ribonucleoside-diphosphate reductase [Arabidopsis thaliana], encoded by AT5G40942; evidence: PMID 16399800. Note: The cDNA encoding the small subunit (R2) of ribonucleotide reductase (RNR) has been identified and characterized in Arabiodpsis thaliana. The gene (At5g40942, RNR2B) belongs to a small gene family of three members which encode for the small subunit of RNR. Mutation in the RNR2B gene resulted in reduced deoxynucleoside triphosphate levels (dNTP's) and developmental defects but was not lethal which has been discussed as a consequence of the presence of two more redundant genes (RNR2A, TSO2) encoding for the small subunit or RNR.
   enzyme: CDP reductase [Arabidopsis thaliana], gene not recorded (protein ribonucleoside-pyrophosphate reductase); evidence: PMID 10542051, 17346262, 19492792, 16368684, 15158709, 7821432, 16399800. Note: General Background Ribonucleotide reductases (RNRs) catalyze the conversion of ribonucleotides to 2'-deoxyribonucleotides which are the precursors for DNA synthesis and repair. These enzymes are divided into three classes, I, II and III. Class I has been divided into classes Ia and Ib and recently class Ic was added (in ). All three classes share a conserved active site cysteine residue that is converted to a cysteinyl radical which abstracts a hydrogen atom form the ribose ring of the substrate. Classes I, II and III are distinguished by their metal and cofactor requirements and may vary in subunit composition, residues involved in catalysis, dependence on dioxygen, use of NDP and/or NTP substrates, electron source used as reductant, and number of allosteric sites. Class Ia enzymes are found in eukaryotes, eubacteria, bacteriophages and viruses (see the enzymes from humans, Arabidopsis thaliana and "E. coli). Class Ib enzymes are found in eubacteria (see ribonucleoside-diphosphate reductase 2 from E. coli). A class Ic enzyme has been identified in Chlamydia trachomatis. Class II enzymes have been found mostly in archaea and eubacteria (see the enzyme from Thermotoga maritima), although they were also reported from the eukaryotes Euglena gracilis and Dictyostelium discoideum. Class III (anaerobic, oxygen-sensitive) enzymes have been found in archaea, eubacteria and bacteriophages (see ribonucleoside-triphosphate reductase from E. coli). Reviewed in. About This Enzyme The class Ia ribonucleoside-diphosphate reductase (RDPR) from Arabidopsis thaliana catalyzes the conversion of all four ribonucleoside diphosphates to deoxyribonucleoside diphosphates. The active protein is a heterotetramer with an α2β2 structure. The large subunit is encoded by a single gene (AT2G21790) in the Arabidopsis genome, while the small subunit is encoded by three genes - AT3G23580, TSO2, and RNR2B. The cDNAs encoding both subunits of the Arabidopsis thaliana ribonucleotide reductase were isolated, and the proteins were recombinantly expressed in E. coli. The proteins formed an active holoenzyme and demonstrated ribonucleotide reductase activity [PMID 10542051]. The small subunit provides a dinuclear non-heme iron center and a stable tyrosyl radical while the large subunit provides the substrate-binding site, an activation site, and a specificity site. A mutation in the large subunit (clr8- crinkled leaves 8) causes chloroplast malformation and affects leaf development.
18. ATP + dCDP => ADP + dCTP (EC 2.7.4.6; DCDPKIN-RXN)
   enzyme: dCDP kinase [Arabidopsis thaliana], encoded by AT4G09320; evidence: PMID 15465053. Note: Nucleoside diphosphate kinase (NDPK) is a ubiquitous housekeeping enzyme that catalyzes the transfer of a γ-phosphoryl group from a nucleoside triphosphate (NTP) to a nucleoside diphosphate (NDP) via a transient phosphorylation of a conserved histidine residue. While all of the eukaryotic NDPKs are homohexamers, some of the prokaryotic enzymes are homotetramers. In plants, NDPKs are involved in responses to heat stress, UV-B light signaling, growth, reactive oxygen species signaling, and phytochrome signaling. Arabidopsis thaliana expresses four NDPKs, which have been named NDPK1, NDPK2, NDPK3 and NDPK4. The main difference among the different isoforms involves their regulation. For example. NDPK2 is activated by phytochromes, while NDPK1 is not. The NDPK1, NDPK2 and NDPK3 proteins were purified and crystalized, and the crystal structures were reported.

Genes (9): AT3G20330, AT4G22930, AT3G54470, AT5G26667, AT4G09320, AT5G63310, AT5G40942, G-15526, DHFR-TS
